Text mining of the figure suggests these Homo sapiens genes: NF2, STAT3, SHH

Caption: RKIP protein as a signaling modulator in lung cancer. On the left, RKIP binds to the Notch Intracellular Domain (NICD) preventing the proteolytic cleavage by the γ-secretase complex. Furthermore, in the Notch1 pathway, RKIP inhibits the translocation of NICD to the nucleus, which would then activate the translocation of EMT-related genes, ultimately promoting cell invasion and metastasis. In the middle, RKIP binds to Raf, preventing the phosphorylation of MEK by Raf and consequently, Raf/MEK/ERK/STAT3 signaling is inhibited. This will enhance events such as angiogenesis, proliferation and metastization. Additionally, RKIP blocks Snail through MAPK inhibition and NF2 stabilization. In the nucleus, SNAIL acts as a p53 suppressor and upon this EMT related-processes will occur. On the right, RKIP act as an inhibitor of the Shh signaling pathway. RKIP binds to the SMO receptor, keeping it inactive and preventing Gli1 transcription, and promoting therapy resistance and stem cell activation.
Paper: Current Status of Raf Kinase Inhibitor Protein (RKIP) in Lung Cancer: Behind RTK Signaling. Ana Raquel-Cunha, et al. Cells. 2019 May;8(5):442. PMC6562953, Figure 1
Pathway figure: RKIP protein as a signaling modulator in lung cancer
